LSP1: pathway-derived functional interactions
Reactome functional interaction network. Organism: Homo sapiens.

LSP1 is acted on by [activation] MAPK11, MAPK14, MAPKAPK2.
LSP1 is acted on by [expression control] NFKB1, SPI1.